Benzoate degradation (SEED subsystem)

A scenario is the conversion of a defined substrate into a defined product. Each reaction list is pooled over the scenarios named above it and their alternative paths, so a single conversion may use only some of its reactions.

Scenarios: Benzoate to Catechol (2 paths); Benzoate to Hydroxybenzoate
  NADPH + O2 + H+ + Benzoate => H2O + NADP + 4-Hydroxybenzoate (EC 1.14.13.12)
  NADH + O2 + H+ + Benzoate => NAD + cis-1,2-dihydroxybenzoate (EC 1.14.12.10)
  NAD + cis-1,2-dihydroxybenzoate => NADH + CO2 + Catechol (EC 1.3.1.25)
  NADPH + O2 + H+ + Benzoate => NADP + cis-1,2-dihydroxybenzoate (EC 1.14.12.10)